MNXR180125: TR_met333_c_x

Reaction: C11348 [side 1] = (S)-1-phenylethanol [side 2]
Not balanced or not checked. Transport between compartments.

The same reaction in each source database:
- ModelSEED rxn32267 (TR_met333_c_x): C11348 [outside] = (S)-1-Phenylethanol [inside]
- ModelSEED rxn32273 (TR_met333_c_m): C11348 [outside] = (S)-1-Phenylethanol [inside]
- ModelSEED rxn32276 (TR_met333_c_r): C11348 [outside] = (S)-1-Phenylethanol [inside]
- ModelSEED rxn32277 (TR_met333_c_p): C11348 [outside] = (S)-1-Phenylethanol [inside]
